Nucleotide-sugar metabolism in Streptococcus pyogenes serotype M6 (strain ATCC BAA-946 / MGAS10394)

Class: Carbohydrate metabolism

Member: UTP--glucose-1-phosphate uridylyltransferase 1, gene hasC1 (M6_Spy0224), UniProt Q5XE04, EC 2.7.7.9
  alpha-D-glucose 1-phosphate + UTP + H(+) = UDP-alpha-D-glucose + diphosphate [RHEA:19889]
Member: UTP--glucose-1-phosphate uridylyltransferase 2, gene hasC2 (M6_Spy1871), UniProt Q5X9A7, EC 2.7.7.9
  alpha-D-glucose 1-phosphate + UTP + H(+) = UDP-alpha-D-glucose + diphosphate [RHEA:19889]
